Pathway figure: Figure illustrates the DNA damage response pathway leading to cellular senescence
Paper: The role of GATA4 in mesenchymal stem cell senescence: A new frontier in regenerative medicine. M. Arockia Babu, et al. Regen Ther. 2025 Mar;28(NA). PMC11731776, F3
Automatic matches of the figure's words to Homo sapiens gene names (unchecked): GATA4, ATM, ATR, CCND1, CDK4, CDK6, CDK2

Caption: The figure illustrates the DNA damage response pathway leading to cellular senescence. DNA damage activates ATM/ATR, which phosphorylates CHK1/CHK2, stabilizing p53 and upregulating p16 and p21. These inhibit CDK4/6 and CDK2, blocking cell cycle progression. GATA4, stabilized by p62, activates NF-κB, promoting the senescence-associated secretory phenotype (SASP). The pathway highlights the molecular interactions driving senescence
